# BLM
Type: protein
Organism: Homo sapiens
Identifier: P54132
Protein name: RecQ-like DNA helicase BLM

Targets:
BLM up-regulates DNA_repair (phenotype) (indirect). PMID 28912125
BLM up-regulates the activity of UIMC1 by binding. PMID 23708797